MNXR201980: reaction in the MetaNetX namespace

Reaction: reduced [NADPH--hemoprotein reductase] + preechinulin + O2 = oxidized [NADPH--hemoprotein reductase] + neoechinulin A + 2 H2O
Not balanced or not checked.
Compounds:
- reduced [NADPH--hemoprotein reductase] (MNXM1090405; rheaG:11964)
- preechinulin (MNXM1378036; chebi:193003), C19H23N3O2, charge 0, SMILES C=CC(C)(C)C1=C(C[C@@H]2NC(=O)[C@H](C)NC2=O)C2=C(C=CC=C2)N1
- O2 (MNXM735438; chebi:15379), O2, charge 0, SMILES O=O
- oxidized [NADPH--hemoprotein reductase] (MNXM1090406; rheaG:11965)
- neoechinulin A (MNXM1378037; chebi:193004), C19H21N3O2, charge 0, SMILES C=CC(C)(C)C1=C(/C=C2/NC(=O)[C@H](C)NC2=O)C2=C(C=CC=C2)N1
- H2O (WATER; mnx:WATER), H2O, charge 0, SMILES [H]O[H]

The same reaction in each source database:
- Rhea 73771: preechinulin + reduced [NADPH--hemoprotein reductase] + O2 = neoechinulin A + oxidized [NADPH--hemoprotein reductase] + 2 H2O + H(+)
